Network: KISS1-KISS1R-PLCB-PKC signaling pathway
KEGG network element N00869, Homo sapiens
Type: Reference

## Definition
KISS1 -> KISS1R -> (GNAQ,GNA11) -> PLCB -> (Ca2+,DAG) -> PKC

## Steps
Step 1: KISS1 activates KISS1R.
Step 2: KISS1R activates (GNAQ,GNA11).
Step 3: (GNAQ,GNA11) activates PLCB (PLCB1, PLCB2, PLCB3, PLCB4).
Step 4: PLCB leads to (Ca2+,DAG) (Calcium cation, Diacylglycerol).
Step 5: (Ca2+,DAG) activates PKC (PRKCA, PRKCB, PRKCG).

## Metabolites
* Calcium cation (C00076)
* Diacylglycerol (C00165)

## Genes
* KISS1; KiSS-1 metastasis suppressor (GeneID 3814)
* KISS1R; KISS1 receptor (GeneID 84634)
* GNAQ; G protein subunit alpha q (GeneID 2776)
* GNA11; G protein subunit alpha 11 (GeneID 2767)
* PLCB1; phospholipase C beta 1 (GeneID 23236)
* PLCB2; phospholipase C beta 2 (GeneID 5330)
* PLCB3; phospholipase C beta 3 (GeneID 5331)
* PLCB4; phospholipase C beta 4 (GeneID 5332)
* PRKCA; protein kinase C alpha (GeneID 5578)
* PRKCB; protein kinase C beta (GeneID 5579)
* PRKCG; protein kinase C gamma (GeneID 5582)

## Network maps
* KISS1-GnRH-LH/FSH-E2 signaling (nt06323)

## Pathways
* GnRH secretion (hsa04929)

## References
* Trevisan CM et al. Kisspeptin/GPR54 System: What Do We Know About Its Role in Human Reproduction? Cell Physiol Biochem 49:1259-1276 (2018) doi:10.1159/000493406
* Beltramo M et al. Cellular mechanisms and integrative timing of neuroendocrine control of GnRH secretion by kisspeptin. Mol Cell Endocrinol 382:387-399 (2014) doi:10.1016/j.mce.2013.10.015
